Reaction: D-alanine (MNXM1105731) + peptidoglycan dimer with pentapeptide and tetrapeptide stems (meso-diaminopimelate containing) (MNXM738656) = peptidoglycan dimer with pentapeptide stems (meso-diaminopimelate containing) (MNXM741012) + H2O (WATER)
Mass and charge balanced.
Compounds:
- D-alanine (MNXM1105731; chebi:57416), C3H7NO2, charge 0, SMILES C[C@@H]([NH3+])C(=O)[O-]
- peptidoglycan dimer with pentapeptide and tetrapeptide stems (meso-diaminopimelate containing) (MNXM738656; metacycM:CPD0-2245), C77H121N15O42, charge -4, SMILES CC(=O)N[C@@H]1[C@@H](O[C@H](C)C(=O)N[C@@H](C)C(=O)N[C@H](CCC(=O)N[C@@H](CCC[C@@H]([NH3+])C(=O)[O-])C(=O)N[C@H](C)C(=O)N[C@H](C)C(=O)[O-])C(=O)[O-])[C@H](O[C@@H]2O[C@H](CO)[C@@H](OC3O[C@H](CO)[C@@H](O[C@@H]4O[C@H](CO)[C@@H](O)[C@H](O)[C@H]4NC(C)=O)[C@H](O[C@H](C)C(=O)N[C@@H](C)C(=O)N[C@H](CCC(=O)N[C@@H](CCC[C@@H]([NH3+])C(=O)[O-])C(=O)N[C@H](C)C(=O)[O-])C(=O)[O-])[C@H]3NC(C)=O)[C@H](O)[C@H]2NC(C)=O)[C@@H](CO)O[C@@H]1O
- peptidoglycan dimer with pentapeptide stems (meso-diaminopimelate containing) (MNXM741012; metacycM:CPD0-2283), C80H126N16O43, charge -4, SMILES CC(=O)N[C@@H]1[C@@H](O[C@H](C)C(=O)N[C@@H](C)C(=O)N[C@H](CCC(=O)N[C@@H](CCC[C@@H]([NH3+])C(=O)[O-])C(=O)N[C@H](C)C(=O)N[C@H](C)C(=O)[O-])C(=O)[O-])[C@H](O[C@@H]2O[C@H](CO)[C@@H](OC3O[C@H](CO)[C@@H](O[C@@H]4O[C@H](CO)[C@@H](O)[C@H](O)[C@H]4NC(C)=O)[C@H](O[C@H](C)C(=O)N[C@@H](C)C(=O)N[C@H](CCC(=O)N[C@@H](CCC[C@@H]([NH3+])C(=O)[O-])C(=O)N[C@H](C)C(=O)N[C@H](C)C(=O)[O-])C(=O)[O-])[C@H]3NC(C)=O)[C@H](O)[C@H]2NC(C)=O)[C@@H](CO)O[C@@H]1O
- H2O (WATER; mnx:WATER), H2O, charge 0, SMILES [H]O[H]

The same reaction in each source database:
- ModelSEED: H2O + two linked disacharide pentapeptide murein units (uncrosslinked, middle of chain) = D-Alanine + two linked disacharide pentapeptide and tetrapeptide murein units (uncrosslinked, middle of chain)

Names: murein D,D-carboxypeptidase (murein5p5p) (periplasm); MDDCP3pp; murein D,D-carboxypeptidase (murein5p5p); serine-type D-Ala-D-Ala carboxypeptidase
EC numbers: 3.4.16.4 (serine-type D-Ala-D-Ala carboxypeptidase)
Source identifiers: ModelSEED rxn08892
MetaNetX MNXR145563
